UMP biosynthesis via de novo pathway in Photorhabdus laumondii subsp. laumondii (strain DSM 15139 / CIP 105565 / TT01) (Photorhabdus luminescens subsp. laumondii)

Class: Pyrimidine metabolism

Sub-pathway: (S)-dihydroorotate from bicarbonate
Step 1 of 3: Carbamoyl phosphate synthase small chain, gene carA (plu0603), UniProt Q7N8W2, EC 6.3.5.5
  hydrogencarbonate + L-glutamine + 2 ATP + H2O = carbamoyl phosphate + L-glutamate + 2 ADP + phosphate + 2 H(+) [RHEA:18633]
  L-glutamine + H2O = L-glutamate + NH4(+) [RHEA:15889]
  Function: Small subunit of the glutamine-dependent carbamoyl phosphate synthetase (CPSase). CPSase catalyzes the formation of carbamoyl phosphate from the ammonia moiety of glutamine, carbonate, and phosphate donated by ATP, constituting the first step of 2 biosynthetic pathways, one leading to arginine and/or urea and the other to pyrimidine nucleotides. The small subunit (glutamine amidotransferase) binds and cleaves glutamine to supply the large subunit with the substrate ammonia.
  Evidence for the pathway: by sequence model
Step 2 of 3: Aspartate carbamoyltransferase catalytic subunit, gene pyrB (plu4492), UniProt Q7MZ16, EC 2.1.3.2
  carbamoyl phosphate + L-aspartate = N-carbamoyl-L-aspartate + phosphate + H(+) [RHEA:20013]
  Evidence for the pathway: by sequence model
Step 3 of 3: Dihydroorotase, gene pyrC (plu1819), UniProt Q7N5W0, EC 3.5.2.3
  (S)-dihydroorotate + H2O = N-carbamoyl-L-aspartate + H(+) [RHEA:24296]
  Cofactors: Zn(2+)
  Function: Catalyzes the reversible cyclization of carbamoyl aspartate to dihydroorotate.
  Evidence for the pathway: by sequence model

Sub-pathway: orotate from (S)-dihydroorotate (quinone route)
Step 1 of 1: Dihydroorotate dehydrogenase (quinone), gene pyrD (plu1758), UniProt Q7N617, EC 1.3.5.2
  (S)-dihydroorotate + a quinone = orotate + a quinol [RHEA:30187]
  Cofactors: FMN
  Location: Cell membrane; Peripheral membrane protein
  Function: Catalyzes the conversion of dihydroorotate to orotate with quinone as electron acceptor.
  Evidence for the pathway: by sequence model

Sub-pathway: UMP from orotate
Step 1 of 2: Orotate phosphoribosyltransferase, gene pyrE (plu4869), UniProt Q7MY25, EC 2.4.2.10
  orotidine 5'-phosphate + diphosphate = orotate + 5-phospho-alpha-D-ribose 1-diphosphate [RHEA:10380]
  Cofactors: Mg(2+)
  Evidence for the pathway: by sequence model
Step 2 of 2: Orotidine 5'-phosphate decarboxylase, gene pyrF (plu2427), UniProt Q7N4C1, EC 4.1.1.23
  orotidine 5'-phosphate + H(+) = UMP + CO2 [RHEA:11596]
  Function: Catalyzes the decarboxylation of orotidine 5'-monophosphate (OMP) to uridine 5'-monophosphate (UMP).
  Evidence for the pathway: by sequence model
